YNCG0004W (SGD:S000006630)
Organism: Saccharomyces cerevisiae S288C
Type: Gene Ontology causal activity model

Annotated activities:
- YNCG0004W acts in translational elongation [PMID 9023104]
- YNCG0004W has triplet codon-amino acid adaptor activity [PMID 9023104]
Other statements:
- YNCG0004W (located in cytosol) [PMID 9023104]